Automatic matches of the figure's words to Homo sapiens gene names (unchecked): LRP6, LRP5, DVL1, DVL1P1, DVL2, DVL3, IFT81, AXIN1, AXIN2, HSPG2, PLCE1, PLCZ1, PLCB1, PLCB2, PLCB3, PLCB4, PLCD1, PLCD3, PLCD4, PLCG1, PLCG2, PRRT2, PRKCA, PRKCB, PRKCD, PRKCE, PRKCG, PRKCH, PRKCI, PRKCQ, PRKCZ, PRKD3, WNT1, WNT2, WNT2B, WNT3, WNT3A, WNT4, WNT6, WNT7A, WNT7B, WNT8A, WNT8B, WNT9A, WNT9B, WNT10A, WNT10B, WNT11, WNT16, WNT5A, WNT5B

Caption: Model for a negative feedback mechanism of Wnt signal transduction by Gβγ signaling. Left panel: In the presence of Wnt, Dishevelled (Dvl) and Axin (for canonical Wnt signaling) are translocated to membrane-bound Frizzled and LRP, respectively, and initiate downstream signaling. Released Gα subunits from Gβγ may then synergistically enhance canonical Wnt signaling. During this time if LRP-bound Axin binds the Gβγ subunit and blocks the downstream signaling of Gβγ then Dishevelled will not be degraded and signaling will continue. Middle panel: Upon further Wnt signaling LRP-bound Axin is degraded which leads to release of Gβγ subunits from Axin. Right panel: The released Gβγ subunits interact with Dishevelled, which lead to its destruction via a signaling pathway including PLC, Ca+2 and PKC. The activation of the Gβγ signaling cascade leads to degradation of Dishevelled in lysosomes and thereby turns off Wnt signaling.
Paper: Negative feedback regulation of Wnt signaling by Gβγ-mediated reduction of Dishevelled. Hwajin Jung, et al. Exp Mol Med. 2009 Oct 31;41(10):695-706. PMC2772972, F7
Pathway figure: Model for a negative feedback mechanism of Wnt signal transduction by GBG signaling
